bisphenol AF (part 2 of 3)
Homo sapiens, Comparative Toxicogenomics Database, MeSH C583074

- bisphenol AF binds to and results in decreased activity of AR protein (PMID 23562765)
- [bisphenol AF binds to and results in decreased activity of AR protein] inhibits the reaction [Metribolone binds to AR protein] (PMID 23562765)
- [bisphenol AF binds to and results in decreased activity of AR protein] which results in decreased susceptibility to Metribolone (PMID 23562765)
- bisphenol AF inhibits the reaction [[6-fluorotestosterone co-treated with Norgestrel] binds to and results in increased activity of AR protein] (PMID 33049310)
- bisphenol AF inhibits the reaction [Dihydrotestosterone binds to and results in increased activity of AR protein] (PMID 27561732)
- bisphenol AF inhibits the reaction [Dihydrotestosterone results in increased activity of AR protein] (PMID 30408883, 30582956)
- bisphenol AF inhibits the reaction [ESR1 protein binds to AR protein] (PMID 29389661)
- AREG protein affects the reaction [bisphenol AF results in increased expression of and results in increased phosphorylation of ERBB3 protein] (PMID 31059536)
- AREG protein affects the reaction [bisphenol AF results in increased expression of and results in increased phosphorylation of ESR1 protein] (PMID 31059536)
- AREG protein affects the reaction [bisphenol AF results in increased expression of MYC mRNA] (PMID 31059536)
- AREG protein affects the reaction [bisphenol AF results in increased expression of TFF1 mRNA] (PMID 31059536)
- AREG protein affects the reaction [bisphenol AF results in increased phosphorylation of MAPK1 protein] (PMID 31059536)
- AREG protein affects the reaction [bisphenol AF results in increased phosphorylation of MAPK3 protein] (PMID 31059536)
- Fulvestrant inhibits the reaction [bisphenol AF results in increased expression of AREG mRNA] (PMID 31059536)
- bisphenol AF inhibits the reaction [ESR1 protein binds to BLOC1S1 protein] (PMID 29389661)
- [bisphenol AF co-treated with cylindrospermopsin] results in decreased expression of CAT mRNA (PMID 32244372)
- bisphenol AF promotes the reaction [ESR1 protein binds to CCN5 promoter] (PMID 29389661)
- Fulvestrant inhibits the reaction [bisphenol AF results in increased expression of CCN5 mRNA] (PMID 29389661)
- 4-(6-bromo-1,3-benzodioxol-5-yl)-3a,4,5,9b-3H-cyclopenta(c)quinoline inhibits the reaction [bisphenol AF results in increased expression of CCND1 protein] (PMID 30590302)
- Fulvestrant inhibits the reaction [bisphenol AF results in increased expression of CCND1 protein] (PMID 30590302)
- [bisphenol AF co-treated with cylindrospermopsin] results in increased expression of CDKN1A mRNA (PMID 32244372)
- bisphenol AF inhibits the reaction [ESR1 protein binds to CHD9 protein] (PMID 29389661)
- [INS protein co-treated with 1-Methyl-3-isobutylxanthine co-treated with Dexamethasone co-treated with Rosiglitazone co-treated with bisphenol AF] results in increased expression of CIDEA mRNA (PMID 31596606)
- bisphenol AF inhibits the reaction [ESR1 protein binds to CNOT1 protein] (PMID 29389661)
- bisphenol AF inhibits the reaction [ESR1 protein binds to CREBBP protein] (PMID 29389661)
- ESR1 mutant form inhibits the reaction [bisphenol AF results in increased expression of CXCL12 mRNA] (PMID 26435001)
- ESR1 mutant form inhibits the reaction [bisphenol AF results in increased secretion of CXCL12 protein] (PMID 26435001)
- Fulvestrant inhibits the reaction [bisphenol AF results in increased expression of CXCL12 mRNA] (PMID 26435001)
- Fulvestrant inhibits the reaction [bisphenol AF results in increased secretion of CXCL12 protein] (PMID 26435001)
- [IFNG protein co-treated with bisphenol AF] inhibits the reaction [[INS protein co-treated with 1-Methyl-3-isobutylxanthine co-treated with Dexamethasone co-treated with Rosiglitazone] results in increased expression of CYCS protein] (PMID 31596606)
- [bisphenol AF co-treated with cylindrospermopsin] results in decreased expression of CYP1A1 mRNA (PMID 32244372)
- [cylindrospermopsin co-treated with bisphenol AF] results in increased expression of CYP1A1 mRNA (PMID 32244372)
- CYP1A1 protein results in increased susceptibility to bisphenol AF (PMID 35395335)
- [CYP1A1 protein results in increased susceptibility to bisphenol AF] which results in increased abundance of Glutathione (PMID 35395335)
- [CYP1A1 protein results in increased susceptibility to bisphenol AF] which results in increased abundance of Reactive Oxygen Species (PMID 35395335)
- [CYP1A1 protein results in increased susceptibility to bisphenol AF] which results in increased expression of H2AX protein (PMID 35395335)
- CYP1A2 protein results in increased hydroxylation of bisphenol AF (PMID 23470418)
- CYP2C19 protein results in increased hydroxylation of bisphenol AF (PMID 23470418)
- CYP2C8 protein results in increased hydroxylation of bisphenol AF (PMID 23470418)
- CYP2C9 protein results in increased hydroxylation of bisphenol AF (PMID 23470418)
- CYP2E1 protein results in increased hydroxylation of bisphenol AF (PMID 23470418)
- CYP3A4 protein results in increased hydroxylation of bisphenol AF (PMID 23470418)
- bisphenol AF inhibits the reaction [ESR1 protein binds to DHX30 protein] (PMID 29389661)
- bisphenol AF results in increased expression of and results in increased phosphorylation of ERBB3 protein (PMID 31059536)
- Fulvestrant inhibits the reaction [bisphenol AF results in increased expression of and results in increased phosphorylation of ERBB3 protein] (PMID 31059536)
- bisphenol AF affects the reaction [ESR1 protein binds to PELP1 protein] (PMID 29389661)
- bisphenol AF affects the reaction [ESR1 protein binds to PRAME protein] (PMID 29389661)
- bisphenol AF binds to and results in increased activity of ESR1 protein (PMID 23562765, 25012808, 28591870)
- [bisphenol AF co-treated with bisphenol A] results in increased expression of ESR1 protein (PMID 38133387)
- bisphenol AF inhibits the reaction [Coumestrol binds to ESR1 protein modified form] (PMID 29152682)
- bisphenol AF inhibits the reaction [ESR1 protein binds to GNAQ protein] (PMID 29389661)
- bisphenol AF inhibits the reaction [ESR1 protein binds to HELZ2 protein] (PMID 29389661)
- bisphenol AF inhibits the reaction [ESR1 protein binds to HR protein] (PMID 29389661)
- bisphenol AF inhibits the reaction [ESR1 protein binds to ITGB3BP protein] (PMID 29389661)
- bisphenol AF inhibits the reaction [ESR1 protein binds to KAT5 protein] (PMID 29389661)
- bisphenol AF inhibits the reaction [ESR1 protein binds to KMT2B protein] (PMID 29389661)
- bisphenol AF inhibits the reaction [ESR1 protein binds to MED1 protein] (PMID 29389661)
- bisphenol AF inhibits the reaction [ESR1 protein binds to NCOA1 protein] (PMID 29389661)
- bisphenol AF inhibits the reaction [ESR1 protein binds to NCOA2 protein] (PMID 29389661)
- bisphenol AF inhibits the reaction [ESR1 protein binds to NCOR1 protein] (PMID 29389661)
- bisphenol AF inhibits the reaction [ESR1 protein binds to NCOR2 protein] (PMID 29389661)
- bisphenol AF inhibits the reaction [ESR1 protein binds to NELFB protein] (PMID 29389661)
- bisphenol AF inhibits the reaction [ESR1 protein binds to NFKBIB protein] (PMID 29389661)
- bisphenol AF inhibits the reaction [ESR1 protein binds to NR0B1 protein] (PMID 29389661)
- bisphenol AF inhibits the reaction [ESR1 protein binds to NR0B2 protein] (PMID 29389661)
- bisphenol AF inhibits the reaction [ESR1 protein binds to NRIP1 protein] (PMID 29389661)
- bisphenol AF inhibits the reaction [ESR1 protein binds to NSD1 protein] (PMID 29389661)
- bisphenol AF inhibits the reaction [ESR1 protein binds to PAK6 protein] (PMID 29389661)
- bisphenol AF inhibits the reaction [ESR1 protein binds to PPARGC1A protein] (PMID 29389661)
- bisphenol AF inhibits the reaction [ESR1 protein binds to PPARGC1B protein] (PMID 29389661)
- bisphenol AF inhibits the reaction [ESR1 protein binds to PROX1 protein] (PMID 29389661)
- bisphenol AF inhibits the reaction [ESR1 protein binds to RAD9A protein] (PMID 29389661)
- bisphenol AF inhibits the reaction [ESR1 protein binds to TGFB1I1 protein] (PMID 29389661)
- bisphenol AF inhibits the reaction [ESR1 protein binds to TRERF1 protein] (PMID 29389661)
- bisphenol AF inhibits the reaction [ESR1 protein binds to TRIP4 protein] (PMID 29389661)
- bisphenol AF inhibits the reaction [ESR1 protein binds to TRRAP protein] (PMID 29389661)
- bisphenol AF inhibits the reaction [ESR1 protein binds to TXNRD1 protein] (PMID 29389661)
- bisphenol AF inhibits the reaction [Estradiol binds to ESR1 protein] (PMID 31195007)
- bisphenol AF inhibits the reaction [Estradiol results in increased activity of ESR1 protein] (PMID 29093337, 30582956)
- bisphenol AF promotes the reaction [ESR1 protein binds to KIF11 protein] (PMID 29389661)
- bisphenol AF promotes the reaction [ESR1 protein binds to NCOA3 protein] (PMID 29389661)
- bisphenol AF promotes the reaction [ESR1 protein binds to PGR protein] (PMID 29389661)
- bisphenol AF promotes the reaction [ESR1 protein binds to PPRC1 protein] (PMID 29389661)
- bisphenol AF promotes the reaction [ESR1 protein binds to PRDM2 protein] (PMID 29389661)
- bisphenol AF promotes the reaction [ESR1 protein binds to RELA protein] (PMID 29389661)
- bisphenol AF promotes the reaction [ESR1 protein binds to SLC30A9 protein] (PMID 29389661)
- bisphenol AF results in increased expression of and results in increased phosphorylation of ESR1 protein (PMID 31059536)
- Fulvestrant inhibits the reaction [bisphenol AF results in increased activity of ESR1 protein] (PMID 31388671)
- Fulvestrant inhibits the reaction [bisphenol AF results in increased expression of and results in increased phosphorylation of ESR1 protein] (PMID 31059536)
- 4-(2-phenyl-5,7-bis(trifluoromethyl)pyrazolo(1,5-a)pyrimidin-3-yl)phenol inhibits the reaction [bisphenol AF results in increased expression of ESR2 mRNA alternative form] (PMID 29743443)
- bisphenol AF affects the reaction [afimoxifene binds to ESR2 protein] (PMID 34499926)
- bisphenol AF binds to and results in increased activity of ESR2 protein (PMID 33049310)
- bisphenol AF inhibits the reaction [Estradiol binds to ESR2 protein] (PMID 31195007)
- bisphenol AF inhibits the reaction [Estradiol results in increased activity of ESR2 protein] (PMID 30582956)
- bisphenol AF inhibits the reaction [Estradiol results in increased expression of ESR2 mRNA] (PMID 34499926)
- [INS protein co-treated with 1-Methyl-3-isobutylxanthine co-treated with Dexamethasone co-treated with Rosiglitazone co-treated with bisphenol AF] results in increased expression of FABP4 mRNA (PMID 31596606)
- [bisphenol AF co-treated with cylindrospermopsin] results in increased expression of GADD45A mRNA (PMID 32244372)
- [bisphenol AF co-treated with cylindrospermopsin] results in increased expression of GCLC mRNA (PMID 32244372)
- [bisphenol AF co-treated with cylindrospermopsin] results in increased expression of GPX1 mRNA (PMID 32244372)
- Fulvestrant inhibits the reaction [bisphenol AF results in increased expression of GREB1 mRNA] (PMID 29389661)
- [bisphenol AF co-treated with cylindrospermopsin] results in increased expression of H2AX protein (PMID 32244372)
- [IFNG protein co-treated with bisphenol AF] inhibits the reaction [[INS protein co-treated with 1-Methyl-3-isobutylxanthine co-treated with Dexamethasone co-treated with Rosiglitazone] results in increased expression of HSPD1 protein] (PMID 31596606)
- IFNG protein inhibits the reaction [[INS protein co-treated with 1-Methyl-3-isobutylxanthine co-treated with Dexamethasone co-treated with Rosiglitazone co-treated with bisphenol AF] results in increased expression of UCP1 mRNA] (PMID 31596606)
- IFNG protein promotes the reaction [bisphenol AF inhibits the reaction [[INS protein co-treated with 1-Methyl-3-isobutylxanthine co-treated with Dexamethasone co-treated with Rosiglitazone] results in decreased expression of IRF1 mRNA]] (PMID 31596606)
- IFNG protein promotes the reaction [[INS protein co-treated with 1-Methyl-3-isobutylxanthine co-treated with Dexamethasone co-treated with Rosiglitazone co-treated with bisphenol AF] results in increased expression of STAT1 mRNA] (PMID 31596606)
- bisphenol AF inhibits the reaction [[INS protein co-treated with 1-Methyl-3-isobutylxanthine co-treated with Dexamethasone co-treated with Rosiglitazone] results in decreased expression of IRF1 mRNA] (PMID 31596606)
- bisphenol AF inhibits the reaction [[INS protein co-treated with 1-Methyl-3-isobutylxanthine co-treated with Dexamethasone co-treated with Rosiglitazone] results in decreased expression of ISG15 mRNA] (PMID 31596606)
- bisphenol AF inhibits the reaction [[INS protein co-treated with 1-Methyl-3-isobutylxanthine co-treated with Dexamethasone co-treated with Rosiglitazone] results in decreased expression of STAT1 mRNA] (PMID 31596606)
- bisphenol AF inhibits the reaction [[INS protein co-treated with 1-Methyl-3-isobutylxanthine co-treated with Dexamethasone co-treated with Rosiglitazone] results in decreased expression of STAT1 protein] (PMID 31596606)
- bisphenol AF inhibits the reaction [[INS protein co-treated with 1-Methyl-3-isobutylxanthine co-treated with Dexamethasone co-treated with Rosiglitazone] results in decreased expression of TNF mRNA] (PMID 31596606)
- bisphenol AF inhibits the reaction [[INS protein co-treated with 1-Methyl-3-isobutylxanthine co-treated with Dexamethasone co-treated with Rosiglitazone] results in increased expression of LEP mRNA] (PMID 31596606)
- [INS protein co-treated with 1-Methyl-3-isobutylxanthine co-treated with Dexamethasone co-treated with Rosiglitazone co-treated with bisphenol AF] results in increased expression of PPARGC1A mRNA (PMID 31596606)
- [INS protein co-treated with 1-Methyl-3-isobutylxanthine co-treated with Dexamethasone co-treated with Rosiglitazone co-treated with bisphenol AF] results in increased expression of PPARG mRNA (PMID 31596606)
- [INS protein co-treated with 1-Methyl-3-isobutylxanthine co-treated with Dexamethasone co-treated with Rosiglitazone co-treated with bisphenol AF] results in increased expression of SLC2A4 mRNA (PMID 31596606)
- [INS protein co-treated with 1-Methyl-3-isobutylxanthine co-treated with Dexamethasone co-treated with Rosiglitazone co-treated with bisphenol AF] results in increased expression of STAT1 mRNA (PMID 31596606)
- [INS protein co-treated with 1-Methyl-3-isobutylxanthine co-treated with Dexamethasone co-treated with Rosiglitazone co-treated with bisphenol AF] results in increased expression of UCP1 mRNA (PMID 31596606)
- 4-(6-bromo-1,3-benzodioxol-5-yl)-3a,4,5,9b-3H-cyclopenta(c)quinoline inhibits the reaction [bisphenol AF results in increased phosphorylation of MAPK1 protein] (PMID 30590302)
- Fulvestrant inhibits the reaction [bisphenol AF results in increased phosphorylation of MAPK1 protein] (PMID 30590302, 31059536)
- Wortmannin inhibits the reaction [bisphenol AF results in increased phosphorylation of MAPK1 protein] (PMID 30590302)
- 4-(6-bromo-1,3-benzodioxol-5-yl)-3a,4,5,9b-3H-cyclopenta(c)quinoline inhibits the reaction [bisphenol AF results in increased phosphorylation of MAPK3 protein] (PMID 30590302)
- Fulvestrant inhibits the reaction [bisphenol AF results in increased phosphorylation of MAPK3 protein] (PMID 30590302, 31059536)
- Wortmannin inhibits the reaction [bisphenol AF results in increased phosphorylation of MAPK3 protein] (PMID 30590302)
- [bisphenol AF co-treated with cylindrospermopsin] results in increased expression of MDM2 mRNA (PMID 32244372)
- 4-(6-bromo-1,3-benzodioxol-5-yl)-3a,4,5,9b-3H-cyclopenta(c)quinoline inhibits the reaction [bisphenol AF results in increased expression of MYC protein] (PMID 30590302)
- Fulvestrant inhibits the reaction [bisphenol AF results in increased expression of MYC mRNA] (PMID 31059536)
- Fulvestrant inhibits the reaction [bisphenol AF results in increased expression of MYC protein] (PMID 30590302)
- bisphenol AF affects the reaction [cholyl-lysylfluorescein binds to NR1H4 protein modified form] (PMID 36709907)
- bisphenol AF inhibits the reaction [Chenodeoxycholic Acid results in increased activity of NR1H4 protein] (PMID 30408883)
- bisphenol AF binds to and results in increased activity of NR1I2 protein (PMID 33049310)
- bisphenol AF inhibits the reaction [Rifaximin results in increased activity of NR1I2 protein] (PMID 30408883)
- bisphenol AF inhibits the reaction [T0901317 binds to NR1I2 protein] (PMID 31195007)
- bisphenol AF metabolite inhibits the reaction [Rifaximin results in increased activity of NR1I2 protein] (PMID 30408883)
- bisphenol AF inhibits the reaction [Clotrimazole binds to NR1I3 protein] (PMID 31195007)
- bisphenol AF inhibits the reaction [Dexamethasone binds to NR3C1 protein] (PMID 28078411)
- bisphenol AF inhibits the reaction [Hydrocortisone binds to NR3C1 protein] (PMID 31195007)
- bisphenol AF inhibits the reaction [Hydrocortisone results in increased activity of NR3C1 protein] (PMID 30408883, 30582956)
- bisphenol AF inhibits the reaction [Aldosterone results in increased activity of NR3C2 protein] (PMID 30951782)
- bisphenol AF inhibits the reaction [Progesterone binds to PGR protein] (PMID 31195007)
- Fulvestrant inhibits the reaction [bisphenol AF results in increased expression of PGR mRNA] (PMID 29389661)
- bisphenol AF binds to and results in decreased activity of PPARG protein (PMID 33049310)
- bisphenol AF metabolite inhibits the reaction [Rosiglitazone results in increased activity of PPARG protein] (PMID 30408883)
- [N-(1,2,3,5,6,7-hexahydro-S-indacen-4-ylcarbamoyl)-4-(2-hydroxy-2-propanyl)-2-furansulfonamide co-treated with necrostatin-1] inhibits the reaction [bisphenol AF results in increased expression of SELP protein] (PMID 33662508)
- N-(1,2,3,5,6,7-hexahydro-S-indacen-4-ylcarbamoyl)-4-(2-hydroxy-2-propanyl)-2-furansulfonamide inhibits the reaction [bisphenol AF results in increased expression of SELP protein] (PMID 33662508)
- necrostatin-1 inhibits the reaction [bisphenol AF results in increased expression of SELP protein] (PMID 33662508)
- bisphenol AF inhibits the reaction [SLC22A11 protein results in increased uptake of Thyroxine] (PMID 38761188)
- Fulvestrant inhibits the reaction [bisphenol AF results in increased expression of TFF1 mRNA] (PMID 31059536)
- bisphenol AF binds to and results in decreased activity of THRA protein (PMID 33049310)
- bisphenol AF binds to and affects the activity of THRB protein (PMID 33049310)
- bisphenol AF inhibits the reaction [Triiodothyronine binds to THRB protein] (PMID 29409039)
- UGT1A1 protein results in increased glucuronidation of and results in decreased activity of bisphenol AF (PMID 24349450)
- UGT1A1 protein results in increased glucuronidation of bisphenol AF (PMID 30408883)
- UGT1A10 protein results in increased glucuronidation of bisphenol AF (PMID 30408883)
- UGT1A3 protein results in increased glucuronidation of and results in decreased activity of bisphenol AF (PMID 24349450)
- UGT1A3 protein results in increased glucuronidation of bisphenol AF (PMID 30408883)
- UGT1A8 protein results in increased glucuronidation of and results in decreased activity of bisphenol AF (PMID 24349450)
- UGT1A9 protein results in increased glucuronidation of and results in decreased activity of bisphenol AF (PMID 24349450)
- UGT1A9 protein results in increased glucuronidation of bisphenol AF (PMID 30408883)
- UGT2A1 protein results in increased glucuronidation of bisphenol AF (PMID 30408883)
- UGT2A2 protein results in increased glucuronidation of bisphenol AF (PMID 30408883)
- UGT2B15 protein results in increased glucuronidation of and results in decreased activity of bisphenol AF (PMID 24349450)
- UGT2B17 protein results in increased glucuronidation of and results in decreased activity of bisphenol AF (PMID 24349450)
- UGT2B17 protein results in increased glucuronidation of bisphenol AF (PMID 30408883)
- UGT2B4 protein results in increased glucuronidation of and results in decreased activity of bisphenol AF (PMID 24349450)
- UGT2B7 protein results in increased glucuronidation of and results in decreased activity of bisphenol AF (PMID 24349450)
- UGT2B7 protein results in increased glucuronidation of bisphenol AF (PMID 30408883)

Effects on cell and tissue processes:
- bisphenol AF affects acetate biosynthetic process, in Hep G2 Cells (PMID 31121516)
- bisphenol AF results in increased acrosome reaction, in Spermatozoa (PMID 32508751)
- bisphenol AF results in decreased actin filament polymerization, in Blood Platelets, Cell Membrane (PMID 33662508)
- bisphenol AF affects adenine metabolic process, in Hep G2 Cells (PMID 37094511)
- [bisphenol AF affects adenine metabolic process] which results in decreased abundance of Adenine, in Hep G2 Cells (PMID 37094511)
- bisphenol AF affects ADP metabolic process, in Hep G2 Cells (PMID 37094511)
- [bisphenol AF affects ADP metabolic process] which results in decreased abundance of Adenosine Diphosphate, in Hep G2 Cells (PMID 37094511)
- bisphenol AF affects alanine biosynthetic process, in Hep G2 Cells (PMID 31121516)
- [bisphenol AF affects alanine biosynthetic process] which results in increased secretion of Alanine, in Hep G2 Cells (PMID 31121516)
- bisphenol AF affects amino acid biosynthetic process, in Hep G2 Cells (PMID 31121516)
- [bisphenol AF affects amino acid biosynthetic process] which results in increased secretion of Alanine, in Hep G2 Cells (PMID 31121516)
- [bisphenol AF affects amino acid biosynthetic process] which results in increased secretion of Glycine, in Hep G2 Cells (PMID 31121516)
- bisphenol AF affects amino acid metabolic process, in Hep G2 Cells (PMID 37094511)
- [bisphenol AF affects amino acid metabolic process] which results in decreased abundance of Histidine, in Hep G2 Cells (PMID 37094511)
- [bisphenol AF affects amino acid metabolic process] which results in decreased abundance of Methionine, in Hep G2 Cells (PMID 37094511)
- [bisphenol AF affects amino acid metabolic process] which results in increased abundance of N-acetylglutamic acid, in Hep G2 Cells (PMID 37094511)
- [bisphenol AF affects amino acid metabolic process] which results in increased abundance of Tyrosine, in Hep G2 Cells (PMID 37094511)
- bisphenol AF results in decreased ATP biosynthetic process, in Erythrocytes (PMID 29079494)
- bisphenol AF results in decreased ATP hydrolysis activity, in Erythrocytes (PMID 29079494)
- 4-(6-bromo-1,3-benzodioxol-5-yl)-3a,4,5,9b-3H-cyclopenta(c)quinoline inhibits the reaction [bisphenol AF affects calcium ion homeostasis], in Breast, Cell Line, Tumor (PMID 28858478)
- bisphenol AF affects calcium ion homeostasis, in Breast, Cell Line, Tumor (PMID 28858478)
- 4-(6-bromo-1,3-benzodioxol-5-yl)-3a,4,5,9b-3H-cyclopenta(c)quinoline inhibits the reaction [bisphenol AF results in increased cAMP biosynthetic process], in Breast, Cell Line, Tumor (PMID 28858478)
- bisphenol AF results in increased cAMP biosynthetic process, in Breast, Cell Line, Tumor (PMID 28858478)
- bisphenol AF affects carboxylic acid metabolic process, in Hep G2 Cells (PMID 37094511)
- [bisphenol AF affects carboxylic acid metabolic process] which results in decreased abundance of N-Acetylneuraminic Acid, in Hep G2 Cells (PMID 37094511)
- [bisphenol AF affects carboxylic acid metabolic process] which results in increased abundance of 3-phosphoglycerate, in Hep G2 Cells (PMID 37094511)
- [bisphenol AF affects carboxylic acid metabolic process] which results in increased abundance of Phosphoenolpyruvate, in Hep G2 Cells (PMID 37094511)
- bisphenol AF affects carnitine metabolic process, in Hep G2 Cells (PMID 37094511)
- [bisphenol AF affects carnitine metabolic process] which results in decreased abundance of Palmitoylcarnitine, in Hep G2 Cells (PMID 37094511)
- bisphenol AF results in decreased cell death, in MCF-7 Cells (PMID 31059536)
- bisphenol AF results in decreased cell death, in Mammary Glands, Human, Cell Line, Tumor (PMID 31059536)
- bisphenol AF results in increased cell death, in Blood Platelets (PMID 33662508)
- [bisphenol AF results in increased cell death] which results in increased lactate dehydrogenase activity, in Blood Platelets, Extracellular Space (PMID 33662508)
- Fulvestrant inhibits the reaction [bisphenol AF results in decreased cell death], in MCF-7 Cells (PMID 31059536)
- Fulvestrant inhibits the reaction [bisphenol AF results in decreased cell death], in Mammary Glands, Human, Cell Line, Tumor (PMID 31059536)
- Gefitinib inhibits the reaction [bisphenol AF results in decreased cell death], in MCF-7 Cells (PMID 31059536)
- Gefitinib inhibits the reaction [bisphenol AF results in decreased cell death], in Mammary Glands, Human, Cell Line, Tumor (PMID 31059536)
- [N-(1,2,3,5,6,7-hexahydro-S-indacen-4-ylcarbamoyl)-4-(2-hydroxy-2-propanyl)-2-furansulfonamide co-treated with GSK872] inhibits the reaction [[bisphenol AF results in increased cell death] which results in increased lactate dehydrogenase activity], in Blood Platelets, Extracellular Space (PMID 33662508)
- necrostatin-1 inhibits the reaction [[bisphenol AF results in increased cell death] which results in increased lactate dehydrogenase activity], in Blood Platelets, Extracellular Space (PMID 33662508)
- bisphenol AF results in decreased cell population proliferation, in Granulosa Cells, Cells, Cultured (PMID 37182577)
- bisphenol AF results in increased cell population proliferation, in MCF-7 Cells (PMID 26435001)
- bisphenol AF results in increased cell population proliferation, in Breast, Cell Line, Tumor (PMID 26435001)
